Holliday junction resolvase complex
Organism: Saccharomyces cerevisiae S288C
Source: CYC2008 curated catalogue

Subunits:
MMS4
MUS81

Method: Reconstituted Complex
References: PMID 17363897